A mathematical model (Gallus gallus)

Compartments: compartment (size 1) NCIT:C34082

Species
- CD4: initial 9e+06; CL:0000492
- CD8: initial 7e+06; NCIT:C12542
- Mr: initial 9e+06; CL:0000864
- Ma: initial 0; CL:0000863
- Mi: initial 100; NCIT:C12558; BTO:0000152
- Se: initial 200; NCIT:C76380; GO:0005576
- Si: initial 100; NCIT:C76380; NCIT:C28217
- CD4rec: initial 2.7e+07; CL:0000492
- Mrrec: initial 2e+07; NCIT:C12558

Reactions
1. Mr_Source: (nothing) => Mr
   rate = compartment * Constant_flux__irreversible(sMr)
   GO:0045123
2. Mr_Growth_Boost: (nothing) => Mr
   rate = compartment * Function_for_Mr_Growth_Boost(Mr, ccMr, p1, gbMr)
   NCIT:C18081
3. Mr_Recruitment: Mrrec => Mr
   modifier: Se (raises the rate)
   rate = compartment * Function_for_Mr_Recruitment(Mrrec, vrecMr, Se, kmrecMr)
   GO:0045123
4. Ma_Deactivation: Ma => Mr
   modifier: CD4 (raises the rate)
   rate = compartment * Function_for_Ma_Deactivation(daMa, Ma, CD4, cdaMa)
   NCIT:C40846
5. Mr_Infection: Mr + Se => Mi
   rate = compartment * Function_for_Mr_Infection(iMr, Mr, Se, cSeMri)
   NCIT:C2890
6. Mr_Activation: Mr => Ma
   modifier: Se (raises the rate)
   rate = compartment * Function_for_Mr_Activation(aMr, Mr, Se, cSeMr)
   GO:0042116
7. Se_Killing_Mr: Mr + Se => (nothing)
   rate = compartment * kSeMr * Mr * Se
   GO:0001906
8. Mr_Death: Mr => (nothing)
   rate = compartment * drMr * Mr
   GO:0008219
9. CD4_Source: (nothing) => CD4
   rate = compartment * Constant_flux__irreversible(sCD4)
   GO:0045123
10. CD4_Growth_Boost: (nothing) => CD4
   rate = compartment * Function_for_CD4_Growth_Boost(gbCD4, CD4, cc1CD4, ngbCD4, k2CD4)
   NCIT:C18081
11. CD4_Recruitment: CD4rec => CD4
   modifier: Se (raises the rate)
   rate = compartment * Function_for_CD4_Recruitment(CD4rec, vrecCD4, Se, kmrecCD4)
   GO:0045123
12. Se_Killing_CD4: CD4 + Se => (nothing)
   rate = compartment * kSeCD4 * CD4 * Se
   GO:0001906
13. CD4_Interaction_Naive_Se: CD4 => (nothing)
   modifier: Se (raises the rate)
   rate = compartment * Function_for_CD4_Interaction_Naive_Se(CD4n, CD4, Se, ndCD4, kSedCD4)
   NCIT:C97350
14. CD4_Death: CD4 => (nothing)
   rate = compartment * drCD4 * CD4
   GO:0008219
15. CD8_Source: (nothing) => CD8
   rate = compartment * Constant_flux__irreversible(sCD8)
   GO:0045123
16. CD8_Growth_Boost: (nothing) => CD8
   rate = compartment * Function_for_CD8_Growth_Boost(gbCD8, CD8, cc1CD8, k2CD8)
   NCIT:C18081
17. CD8_Competition: CD8 => (nothing)
   modifiers: Se, CD4 (raises the rate)
   rate = compartment * Function_for_CD8_Competition(compCD8, CD8, Se, w1, CD4, ncompCD4, kcompCD4)
   GO:0035212
18. CD8_Death: CD8 => (nothing)
   rate = compartment * drCD8 * CD8
   GO:0008219
19. Ma_Death: Ma => (nothing)
   rate = compartment * drMa * Ma
   GO:0008219
20. Se_Killing_Ma: Ma + Se => (nothing)
   rate = compartment * kSeMa * Ma * Se
   GO:0001906
21. Mi_Bursting: Si + Mi => Se
   rate = compartment * Function_for_Mi_Bursting(bMi, Mi, Si, mMi, N)
   NCIT:C129692
22. Mi_Lysis: Mi => (nothing)
   modifiers: CD4 (raises the rate), CD8, Si (lowers the rate)
   rate = compartment * Function_for_Mi_Lysis(lMi, CD4, CD8, Mi, cCD4CD8, apop, Si, N)
   NCIT:C129692
23. Mi_Death: Mi => (nothing)
   rate = compartment * drMi * Mi
   GO:0008219
24. Se_Proliferation: (nothing) => Se
   rate = compartment * Function_for_Se_Proliferation(pSe, Se, ccSe)
   NCIT:C18081
25. Se_Death: Se => (nothing)
   rate = compartment * drSe * Se
   GO:0008219
26. Si_Death: Si => (nothing)
   rate = compartment * drSi * Si
   GO:0008219
27. Si_Proliferation: (nothing) => Si
   modifier: Mi (raises the rate)
   rate = compartment * Function_for_Si_Proliferation(pSi, Si, N, Mi)
   NCIT:C18081
28. Mr_Infection_Si: (nothing) => Si
   modifier: Mr (raises the rate)
   rate = compartment * Function_for_Mr_Infection_Si(iMr, Mr, Si, cSeMr)
   NCIT:C2890
29. Mi_Lysis_Si: Si => (nothing)
   modifiers: CD4 (raises the rate), CD8, Mi
   rate = compartment * Function_for_Mi_Lysis_Si(lMi, CD4, CD8, Mi, cCD4CD8)
   NCIT:C129692

Functions
- Function_for_Si_Proliferation(pSi, Si, N, Mi) = pSi * Si * (1 - Si / (Si + N * Mi))
- Function_for_Mi_Lysis_Si(lMi, CD4, CD8, Mi, cCD4CD8) = lMi * (CD4 + CD8 / Mi) / (CD4 + CD8 / Mi + cCD4CD8)
- Function_for_CD8_Growth_Boost(gbCD8, CD8, cc1CD8, k2CD8) = gbCD8 * CD8 * (1 - CD8 / cc1CD8) * CD8 / (CD8 + k2CD8)
- Function_for_Mi_Lysis(lMi, CD4, CD8, Mi, cCD4CD8, apop, Si, N) = (1 - apop * Si / (Si + N + Mi)) * lMi * (CD4 + CD8 / Mi) / (CD4 + CD8 / Mi + cCD4CD8)
- Function_for_Mr_Infection_Si(iMr, Mr, Se, cSeMr) = iMr * Mr * Se / (Se + cSeMr)
- Function_for_CD4_Interaction_Naive_Se(CD4n, CD4, Se, ndCD4, kSedCD4) = CD4n * CD4 * Se^ndCD4 / (Se^ndCD4 + kSedCD4^ndCD4)
- Function_for_CD8_Competition(compCD8, CD8, Se, w1, CD4, ncompcd8, kcompCD4) = compCD8 * CD8 * Se / (Se + w1) * CD4^ncompcd8 / (CD4^ncompcd8 + kcompCD4^ncompcd8)
- Function_for_Mi_Bursting(bMi, Mi, Si, mMi, N) = bMi * Mi * Si^mMi / (Si^mMi + (N * Mi)^mMi)
- Function_for_CD4_Recruitment(CD4rec, vrecCD4, Se, kmrecCD4) = CD4rec * vrecCD4 * Se / (Se + kmrecCD4)
- Constant_flux__irreversible(v) = v
- Function_for_Mr_Recruitment(Mrrec, vrecMr, Se, kmrecMr) = Mrrec * vrecMr * Se / (Se + kmrecMr)
- Function_for_Mr_Infection(iMr, Mr, Se, cSeMri) = iMr * Mr * Se / (Se + cSeMri)
- Function_for_Mr_Growth_Boost(Mr, ccMr, p1, gbMr) = gbMr * Mr * (1 - Mr / (ccMr - ccMr * p1))
- Function_for_Mr_Activation(aMr, Mr, Se, cSeMr) = aMr * Mr * Se / (Se + cSeMr)
- Function_for_CD4_Growth_Boost(gbCD4, CD4, cc1CD4, ngbCD4, k2CD4) = gbCD4 * CD4 * (1 - CD4 / cc1CD4) * CD4^ngbCD4 / (CD4^ngbCD4 + k2CD4^ngbCD4)
- Function_for_Se_Proliferation(pSe, Se, ccSe) = pSe * Se * (1 - Se / ccSe)
- Function_for_Ma_Deactivation(daMa, Ma, CD4, cdaMA) = daMa * Ma * CD4 / (CD4 + cdaMA)

Parameters
sMr = 300000; drMr = 0.011; aMr = 100; cSeMr = 1; iMr = 0.1; cSeMri = 600000; kSeMr = 5e-08; gbMr = 1.2; ccMr = 2.5e+07; p1 = 0.65; vrecMr = 1; kmrecMr = 1000
drMa = 0.08; kSeMa = 2.6e-07; daMa = 40; cdaMa = 3e+07; N = 30; bMi = 0.4; mMi = 2; lMi = 0.8; cCD4CD8 = 10; apop = 0.7; drMi = 0.011; sCD4 = 490000
drCD4 = 0.016; gbCD4 = 0.19; cc1CD4 = 8.2e+07; ngbCD4 = 2; k2CD4 = 8.7e+06; kmrecCD4 = 1; vrecCD4 = 100; CD4n = 0.4; ndCD4 = 8; kSedCD4 = 4200; kSeCD4 = 1e-09; drCD8 = 0.001
sCD8 = 430000; gbCD8 = 1.44; cc1CD8 = 1.3e+07; k2CD8 = 4.7e+07; ncompCD4 = 0.5; kcompCD4 = 3.4e+07; compCD8 = 0.85; w1 = 1e-25; drSe = 27.8; pSe = 35; ccSe = 500000; drSi = 0.05
pSi = 4.1

This is Schokker2013 - A mathematical model representing cellular immune development and response to Salmonella of chicken intestinal tissue (BioModels BIOMD0000000895).

Organism: Gallus gallus
Publication: PMID 23603730
Annotated as: NCIT:C17930, NCIT:C34082, NCIT:C157974

This is a dynamic mathematical model describing the development of the cellular branch of the intestinal immune system of poultry during the first 42 days of life, and of its response towards an oral infection with Salmonella enterica serovar Enteritidis.